Desmoglein-3 (gene DSG3, UniProt P32926, HMDBP07660, locus 18q12.1); also called 130 kDa pemphigus vulgaris antigen, Cadherin family member 6, PVA

Organism: Homo sapiens
Location: Cell membrane; Single-pass type I membrane protein; Cell junction; desmosome
General function: Involved in calcium ion binding
Specific function: Component of intercellular desmosome junctions. Involved in the interaction of plaque proteins and intermediate filaments mediating cell-cell adhesion
Domains: Cadherin (PF00028), Cadherin_C (PF01049)

Associated metabolites:
Calcium

Gene Ontology:
Component: plasma membrane; membrane; cell part
Function: cation binding; calcium ion binding; ion binding; metal ion binding; binding
Process: cellular process; cell adhesion; cell-cell adhesion; homophilic cell adhesion

References:
PMID 14702039, PMID 16740002, PMID 16177791, PMID 1720352